Cbl proto-oncogene B
Class: enzyme
Family: E3 ubiquitin ligase components
Genes: human CBLB; mouse Cblb; rat Cblb

Ligands:
1. NX-1607 (inhibitor, inhibition; pIC50 7.0-7.7; human)